Relations of Homo sapiens GNG14 in Comparative Toxicogenomics Database, through Pathway Commons

GNG14 is affected by aristolochic acid A [PMID 33212167]; methylisothiazolinone [PMID 31629900].